Pretomanid (USAN/INN)
KEGG drug D10722

Properties
- Formula: C14H12F3N3O5
- Exact mass: 359.0729
- Mol weight: 359.26

Efficacy
- Antibacterial (tuberculostatic)

Diseases
- Multidrug-resistant tuberculosis

Class
- Antibacterial
- DG01966  Antitubercular

Classification
- Anatomical Therapeutic Chemical (ATC) classification > J ANTIINFECTIVES FOR SYSTEMIC USE > J04 ANTIMYCOBACTERIALS > J04A DRUGS FOR TREATMENT OF TUBERCULOSIS > J04AK Other drugs for treatment of tuberculosis > J04AK08 Pretomanid
- USP drug classification > Antimycobacterials > Antituberculars > Pretomanid
- Drug groups > Antibacterial > DG01966  Antitubercular
- Antimicrobials > Antibacterials > Other antibacterials > Mycolic acid biosynthesis inhibitor
- New drug approvals in the USA [br08319.html] > New molecular entities and new therapeutic biological products
- New drug approvals in the USA, Europe and Japan [br08328.html] > Approval dates by FDA, EMA and PMDA

Comment
- Treatment of tuberculosis
- ATC code: J04AK08
- Product: D10722<US>

Cross-references
- CAS: 187235-37-6
- PubChem: 254741683
